chorismate biosynthesis from 3-dehydroquinate (MetaCyc pathway; reactions matched in BKMS-react)

1. shikimate + NADP+ = 3-dehydroshikimate + NADPH + H+
   enzyme: shikimate dehydrogenase (NADP+) (EC 1.1.1.25) [Saccharomyces cerevisiae S288C ARO1; Escherichia coli K-12 aroE; Arabidopsis thaliana EMB3004; Bacillus subtilis subsp. subtilis str. 168 aroE]; quinate/shikimate dehydrogenase [NAD(P)+] (EC 1.1.1.282) [Escherichia coli K-12 ydiB]
   note: 3-Dehydroshikimate was formerly called "5-Dehydroshikimate" on old nomenclature system of numbering; natural substrates
   ids: KEGG R02413; MetaCyc RXN-11174,SHIKIMATE-5-DEHYDROGENASE-RXN; SABIO-RK 2351; BRENDA BR29283
2. ATP + shikimate = ADP + 3-phosphoshikimate
   enzyme: shikimate kinase (EC 2.7.1.71) [Saccharomyces cerevisiae S288C ARO1; Escherichia coli K-12 aroK, aroL; Arabidopsis thaliana SK1, SK2; Bacillus subtilis subsp. subtilis str. 168 aroK]
   note: natural substrates
   ids: KEGG R02412; MetaCyc SHIKIMATE-KINASE-RXN; SABIO-RK 2350; BRENDA BR47798
3. 3-dehydroquinate = 3-dehydroshikimate + H2O
   enzyme: 3-dehydroquinate dehydratase (EC 4.2.1.10) [Saccharomyces cerevisiae S288C ARO1; Escherichia coli K-12 aroD; Arabidopsis thaliana EMB3004; Bacillus subtilis subsp. subtilis str. 168 aroD, yqhS]
   note: natural substrates
   ids: KEGG R03084; MetaCyc 3-DEHYDROQUINATE-DEHYDRATASE-RXN; SABIO-RK 2924; BRENDA BR401
4. phosphoenolpyruvate + 3-phosphoshikimate = phosphate + 5-O-(1-carboxyvinyl)-3-phosphoshikimate
   enzyme: 3-phosphoshikimate 1-carboxyvinyltransferase (EC 2.5.1.19) [Saccharomyces cerevisiae S288C ARO1; Escherichia coli K-12 aroA; Arabidopsis thaliana At2g45300; Bacillus subtilis subsp. subtilis str. 168 aroA]
   note: natural substrates
   ids: KEGG R03460; MetaCyc 2.5.1.19-RXN; SABIO-RK 3254; BRENDA BR47516
5. 5-O-(1-carboxyvinyl)-3-phosphoshikimate = chorismate + phosphate
   enzyme: chorismate synthase (EC 4.2.3.5) [Saccharomyces cerevisiae S288C ARO2; Escherichia coli K-12 aroC; Arabidopsis thaliana EMB1144; Bacillus subtilis subsp. subtilis str. 168 aroC]
   note: natural substrates
   ids: KEGG R01714; MetaCyc CHORISMATE-SYNTHASE-RXN; SABIO-RK 1826; BRENDA BR16094
Gene names in square brackets are Swiss-Prot proteins with that EC number.